Coenzyme A biosynthesis in Deinococcus deserti (strain DSM 17065 / CIP 109153 / LMG 22923 / VCD115)

Class: Cofactor biosynthesis

Sub-pathway: CoA from (R)-pantothenate
Step 4 of 5: Phosphopantetheine adenylyltransferase, gene coaD (Deide_19780), UniProt C1CY24, EC 2.7.7.3
  (R)-4'-phosphopantetheine + ATP + H(+) = 3'-dephospho-CoA + diphosphate [RHEA:19801]
  Cofactors: Mg(2+)
  Location: Cytoplasm
  Function: Reversibly transfers an adenylyl group from ATP to 4'-phosphopantetheine, yielding dephospho-CoA (dPCoA) and pyrophosphate.
  Evidence for the pathway: by sequence model
